MNXR189575: Exchange of GM1-pool

Reaction: GM1-pool (MNXM1103857) [side 1] = GM1-pool (MNXM1103857) [side 2]
Mass and charge balanced. Transport between compartments.
Compounds:
- GM1-pool (MNXM1103857; biggM:HC02161), C56H96N3O31*, charge 0, SMILES [*]C(=O)N[C@@H](CO[C@@H]1O[C@H](CO)[C@@H](O[C@@H]2O[C@H](CO)[C@H](O[C@@H]3O[C@H](CO)[C@H](O)[C@H](O[C@@H]4O[C@H](CO)[C@H](O)[C@H](O)[C@H]4O)[C@H]3NC(C)=O)[C@H](O[C@]3(C(=O)O)C[C@H](O)[C@@H](NC(C)=O)[C@H]([C@H](O)[C@H](O)CO)O3)[C@H]2O)[C@H](O)[C@H]1O)[C@H](O)/C=C/CCCCCCCCCCCCC

The same reaction in each source database:
- BiGG EX_HC02161_e (Exchange of GM1-pool): GM1-pool [model boundary] = GM1-pool [extracellular]
